Protein: YAF2 (YY1 associated factor 2)
Species: Homo sapiens
Database: PhosphoSitePlus regulatory sites
Protein type: Transcription, coactivator/corepressor
UniProt: Q8IY57

Modified sites with a known effect (1):
- S167 phosphorylation: RGMSRSSsPRGEASS | function: protein stabilization | process: carcinogenesis, induced; apoptosis, inhibited | note: induces FANK1 stabilization | PMID 33784512
